Soluble protein sensors built by means of bottom-up approaches
Building sophisticated sensors of extracellular cues that enable mammalian cells to work as “doctors” in the body. Ryosuke Kojima, et al. Cell Mol Life Sci. 2020;77(18):3567-3581. PMC7452942, F2

Soluble protein sensors built by means of bottom-up approaches. a VEGF (vascular endothelial growth factor) sensor based on MESA (modular extracellular sensor architecture). Binding of dimeric VEGF induces dimerization of the hetero receptors, which results in trans-cleavage and release of a transcription factor (TF) from the plasma membrane. TF binds to the transcription factor-binding domain (TFBD) and induces transgene expression. b GEMS (generalized extracellular sensor) platform to sense various molecules. The affinity domains connected to the Epo receptor (EPOR) scaffold dimerize upon addition of input molecules. The affinity domains can be various proteins including, but not limited to, FKBP and FRB (for sensing rapamycin), camelid heavy chain antibody A52 (for sensing an azo dye RR120), heavy chain and light chain of the variable chain of nicotine antibody (for sensing nicotine, fused separately in the receptor for heterodimeric receptors based on nicotine-induced stabilization of the heavy and light chain interaction), and two different scFvs to distinct epitopes of prostate-specific antigen (PSA). Upon dimerization of the extracellular domain, the orientation of the intracellular domain changes, triggering downstream signaling pathways. Different kinds of intracellular domains, such as those of IL-6RB, VEGFR2, and FGR1, can be used to activate corresponding downstream signaling pathways (JAK-STAT pathway, PI3K/Akt (phosphatidylinositol 3-kinase/protein kinase B; induced by VEGFR2) pathway, PLCG (phospholipase C gamma) pathway, MAPK (mitogen-activated protein kinase) pathway), which can be rewired to transgene expression from inducible promoters. c Chimeric antigen receptor (CAR) engineered to sense soluble TGF-β (tumor growth factor-β). CAR contains an extracellular scFv (single-chain variable fragment) that binds to TGF-β and is linked to the CD28 and CD3ζ endodomains. Upon sensing dimeric soluble TGF-β, CAR dimerizes, and downstream T-cell signaling is triggered

Text mining of the figure suggests these Homo sapiens genes: SCFV, TF, AN, FGFR1
